Regulation of gluconeogenesis by TOX4 (Mouse)
GO-CAM causal activity model. Organism: Mus musculus.

Activities in causal order:
1. DNA-binding transcription activator activity, RNA polymerase II-specific, enabled by Foxo1 [direct assay: PMID 34914893]
   input: Pck1 [PMID 34914893]; G6pc1 [PMID 34914893]
   occurs in: chromatin (part of hepatocyte) [PMID 34914893]
   part of: positive regulation of transcription by RNA polymerase II (part of insulin receptor signaling pathway (part of positive regulation of gluconeogenesis)) [PMID 34914893]
   indirectly positively regulates (+) step 3 (Tox4 DNA-binding transcription activator activity, RNA polymerase II-specific) [direct assay: PMID 34914893]; step 5 (G6pc1 glucose-6-phosphatase activity) [direct assay: PMID 34914893]; step 4 (Pck1 phosphoenolpyruvate carboxykinase (GTP) activity) [direct assay: PMID 34914893]

2. DNA-binding transcription activator activity, RNA polymerase II-specific, enabled by Creb1 [direct assay: PMID 34914893]
   input: Pck1 [PMID 34914893]; G6pc1 [PMID 34914893]
   occurs in: chromatin (part of hepatocyte) [PMID 34914893]
   part of: positive regulation of transcription by RNA polymerase II (part of positive regulation of gluconeogenesis) [PMID 34914893]
   small-molecule activator (+): 3',5'-cyclic AMP
   indirectly positively regulates (+) step 3 (Tox4 DNA-binding transcription activator activity, RNA polymerase II-specific) [direct assay: PMID 34914893]; step 5 (G6pc1 glucose-6-phosphatase activity) [direct assay: PMID 34914893]; step 4 (Pck1 phosphoenolpyruvate carboxykinase (GTP) activity) [direct assay: PMID 34914893]

3. DNA-binding transcription activator activity, RNA polymerase II-specific, enabled by Tox4 [direct assay: PMID 34914893]
   input: Pck1 [PMID 34914893]; G6pc1 [PMID 34914893]
   occurs in: chromatin (part of hepatocyte) [PMID 34914893]
   part of: positive regulation of transcription by RNA polymerase II (part of positive regulation of gluconeogenesis) [PMID 34914893]
   indirectly positively regulates (+) step 5 (G6pc1 glucose-6-phosphatase activity) [direct assay: PMID 34914893]; step 4 (Pck1 phosphoenolpyruvate carboxykinase (GTP) activity) [direct assay: PMID 34914893]

4. phosphoenolpyruvate carboxykinase (GTP) activity, enabled by Pck1 [mutant phenotype: MGI:MGI:6119963, PMID 29230018]
   occurs in: endoplasmic reticulum [PMID 19458124]
   part of: gluconeogenesis [MGI:MGI:6119963, PMID 29230018]

5. glucose-6-phosphatase activity, enabled by G6pc1 [direct assay, mutant phenotype: MGI:MGI:3045822, MGI:MGI:63286, PMID 15087461, PMID 8407995]
   occurs in: endoplasmic reticulum (part of liver) [MGI:MGI:6879400, PMID 33359667]
   part of: gluconeogenesis [MGI:MGI:6879400, PMID 33359667]

Gene products: Creb1, Foxo1, G6pc1, Pck1, Tox4